Reactions and enzymes of one metabolic pathway
1. carboxyadenylated [TtuB sulfur-carrier protein] + [TtuD protein]-S-sulfanyl-L-cysteine + reduced two electron carrier = thiocarboxylated [TtuB sulfur-carrier protein] + [TtuD protein]-L-cysteine + AMP + oxidized electron carrier + H+
   enzyme:  (EC 2.8.1.M3)
   note: natural substrates, generic, protein
   ids: MetaCyc RXN-18456
2. ATP + thiocarboxylated [TtuB sulfur-carrier protein] + 5-methyluracil54 in tRNA + H2O = AMP + diphosphate + TtuB sulfur-carrier protein + 5-methyl-2-thiouracil54 in tRNA + H+
   enzyme: tRNA-5-methyluridine54 2-sulfurtransferase (EC 2.8.1.15)
   note: natural substrates, nucleotide, protein
   ids: MetaCyc RXN-18457
3. L-cysteine + [L-cysteine desulfurase]-L-cysteine = L-alanine + [L-cysteine desulfurase]-S-sulfanyl-L-cysteine
   enzyme: no enzyme assigned
   note: natural substrates, protein
   ids: MetaCyc RXN0-308
4. [L-cysteine desulfurase]-S-sulfanyl-L-cysteine + [TtuD protein]-L-cysteine = [L-cysteine desulfurase]-L-cysteine + [TtuD protein]-S-sulfanyl-L-cysteine
   enzyme:  (EC 2.8.1.M4)
   note: natural substrates, protein
   ids: MetaCyc RXN-18770
5. TtuB sulfur-carrier protein + ATP + H+ = carboxyadenylated [TtuB sulfur-carrier protein] + diphosphate
   enzyme:  (EC 2.7.7.M15)
   note: natural substrates, protein
   ids: MetaCyc RXN-18455
Gene names in square brackets are Swiss-Prot proteins with that EC number.

Pathway: tRNA-uridine 2-thiolation (thermophilic bacteria) (MetaCyc pathway; reactions matched in BKMS-react)